Immune Oncology Model (SBML model, repository popellab/SPQSP_PDAC) (part 5 of 5)

- mw34691f38_51ae_4f03_8217_0a092247599f = mwb47c66e2_20e0_4131_91c3_5a7c06e4e524 / (mw114401ea_6ed1_4a1d_baec_96805d7e10d8 + mwb47c66e2_20e0_4131_91c3_5a7c06e4e524)
- mw109fc087_3ad2_49dc_9db0_dce5691eb868 = mwbb6b65c1_1ef7_4576_8d0a_93015cc6f1c1 + mw68478ad5_ba76_4cb4_ade9_a0854aad2e20 + mwb5115d77_d125_44a7_b5ad_f59f85fd226d
- mwffaee8f5_7a6b_44b5_92bd_9257a276c182 = mw15b4765c_b14f_4c51_8ad5_563b2b91848d / mw3ed39ca2_2231_4225_8966_5be721f664d7 / (mw045d42f9_8dd1_40a2_a04f_557dbe067c5c + mw15b4765c_b14f_4c51_8ad5_563b2b91848d / mw3ed39ca2_2231_4225_8966_5be721f664d7)
- mw8161d8ea_f351_4493_8745_0a6b75c4661d = mw1b7c4985_0ebd_4e8e_a752_630167ea912e * mwffaee8f5_7a6b_44b5_92bd_9257a276c182 * mw216a640f_b734_4bfa_84b5_334635aa28bc * mwa491a1f2_55f2_49e6_9eae_1bba14d24e69 / mw3ed39ca2_2231_4225_8966_5be721f664d7 / (mwa491a1f2_55f2_49e6_9eae_1bba14d24e69 / mw3ed39ca2_2231_4225_8966_5be721f664d7 + mw187fbba8_7540_44ac_94b0_6606a7c2097a)
- mwa59b1458_e7bb_49be_981b_4f946cc2e226 = mwab8dadf3_3dfa_44d7_bfb5_2c29aaf064bb + mw4dd22cdf_a417_4af3_9fd6_37dbd40c8d22 + mw8fa360cb_210d_4525_82ca_7f9aed54cfe7 + mwb7830bad_c545_4422_961a_95358c52d72f + mw875042ce_9ade_47b3_b686_98a0fe176ace + mwea40f9f9_b0c3_4825_abae_d7338e6541d0 + mw9690cbad_a7f4_401f_9a76_724ffea4044c + mwad71774f_ec45_4d29_8d2e_ea2a67e23090 + mwbc771c6a_481f_4951_a591_357028c215e1 + mwb99e57be_7559_4c56_add1_dc6977ba9a69 + mw30106c0b_d801_4f73_92ea_28cb73cf314f + mwa5752fa7_1fae_49fe_8eba_f1b77f54dcc9 + mw4fd04c38_214d_4751_9391_ac8e22c68801 + mw0b220ae1_923b_4dca_a87b_990139231a2d + mw418c58f5_6594_407b_8617_4795b6b925e0 + mwbb6b65c1_1ef7_4576_8d0a_93015cc6f1c1 + mw68478ad5_ba76_4cb4_ade9_a0854aad2e20 + mwb5115d77_d125_44a7_b5ad_f59f85fd226d

Parameters
mwb3dd83cd_ad8b_4300_8abc_29e2f2b24bdb (k_cell_clear) = 0.1 1/day; mwe7f2e53f_c49e_4b2f_b40f_f806f16081e6 (cell) = 1 cell; mw6aed2fac_17a5_44d2_8f13_828acb9deaef (day) = 1 day; mwec9d7bc8_faf9_4a25_97ed_b4c1f20b414f (D_cell) = 17 micrometer; mw3bedeaf9_fa33_4afd_bdac_dcce6e243929 (vol_cell) = 2572.44 micrometer^3/cell; mwaac4ceb1_0f99_45c6_b18f_99cc005eb72c (vol_Tcell) = 175.016 micrometer^3/cell; mw1358be52_a638_4169_bd26_e07170ce34b4 (Ve_T) = 0.37; mw5a856c3b_eaef_41b8_9ea6_7049f0036e56 (V_Tmin) = 1e-06 milliliter; mwee99764d_f996_4618_a91c_25356b54f12b (k_C1_growth) = 0.01 1/day; mwab73ef0e_13fb_433e_bee8_dae70b4e7829 (k_C1_death) = 0.003 1/day; mwd0ba82da_fcd0_4b3a_b545_d6cc288f540c (initial_tumour_diameter) = 3.2 centimeter; mw95cd3ac9_a17e_40b0_ae6b_33b65276a938 (K_initial) = 10300 cell
mwc14ef18f_0f85_426b_b576_52ec3d699889 (k_vas_growth) = 0.15 1/day; mw94c787c1_fdb5_4505_ae2d_899da28e2d15 (k_vas_decay) = 0.004 1/day; mwb6fd5d50_eeab_44da_ab13_d2a8d989660e (k_vas_Csec) = 0.1 picogram/cell/day; mw0ccef6a6_db50_40a9_a996_66e82c8fd4a5 (k_vas_deg) = 16.6 1/day; mw4a8315f9_cfce_42c4_b312_5f0e8c191631 (VEGF_50) = 2410 picogram/milliliter; mw07b478a6_3808_4958_85fe_0699a15e9967 (div_Treg) = 1.16e+06; mw38f8dbcd_4391_43f3_9d1d_abbd112e6f7a (n_CD4_clones) = 100; mwbe8e3a2b_2bba_42d9_83d6_444a0da73b41 (q_nCD4_LN_in) = 0.1 1/day; mw037fe258_c128_4e34_8f02_0e9be790280f (q_Treg_LN_out) = 24 1/day; mw4ae541b6_406d_4f67_83ba_1b528cd3dfa2 (q_nCD4_LN_out) = 2.88 1/day; mw68424fd3_94b1_4ba0_bfde_b8da1931b19f (k_Treg_act) = 5 1/day; mwac6e4ddc_e789_48bd_8f57_d5f2520b052e (k_Treg_pro) = 0.05 1/day
mwfff2a82c_ed13_43ae_a46d_4b420383cac1 (k_Treg_death) = 0.1 1/day; mw749ee62b_e156_4eaf_b193_765e651c525b (k_Treg_pro_tumor) = 0.2 1/day; mwdcd0dd84_0034_4841_bacb_ab39edcbe281 (rho_Treg_max) = 1e+07 cell/milliliter; mw3195b9b5_cd81_4337_83ff_a647ca843c14 (CD8_50_Tcap) = 100000 cell; mw2c495663_9631_40b8_a644_e88bf90e50ee (q_Treg_P_in) = 2.436 1/minute; mwda25051c_0136_42bb_8385_7e860e33a8fa (q_Treg_P_out) = 24 1/day; mw823d725e_37b6_4ff9_8c38_0494a098ca5d (q_Treg_T_in) = 5.8e-05 1/(centimeter^3*minute); mwa658328d_416c_4f53_8b12_387b940ba173 (q_nCD4_P_in) = 0.1764 1/minute; mwc561d96b_2717_47d6_83ea_a49c0ddc7f10 (q_nCD4_P_out) = 5.1 1/day; mwe9b53ba1_ab77_4849_85b9_12b32539745f (Q_nCD4_thym) = 1e+06 cell/day; mw4e3ba0fd_d5da_4308_a601_fe6784eae1c7 (k_nCD4_pro) = 3.2e+08 cell/day; mw8249c08b_b0bd_4f15_857d_8b050dd503d0 (K_nTreg_pro) = 1e+09 cell
mw22fb5723_6b98_4185_a778_fcd8c8c4feb6 (k_nTreg_death) = 0.002 1/day; mw74addda9_c0e0_4530_85ac_022290606e09 (f_nTreg) = 0.25; mwf226fecf_85cd_42ee_b106_2e4af8621262 (k_Treg_CD8_exh) = 0.1 1/day; mwf0bb1134_ded8_4bde_88c4_efed73383417 (k_CCL5_sec) = 1e-12 nanomole/cell/day; mwc901879e_2f1d_4d60_a088_7868a13da409 (k_CCL5_deg) = 1.5 1/day; mw4a35f74e_8d9a_43d2_a040_de15a56c755f (CCL5_50_Treg) = 1 nanomolarity; mw39e117ef_b02e_4791_a2a0_fe4ff9116d46 (k_CCR5_Treg_rec) = 0.0001 1/(centimeter^3*minute); mw10a600dc_78fb_47d3_956c_b2e305fb9128 (div_CD8) = 1.11e+06; mw2bc62762_b6a5_42a2_93af_156412e2e687 (n_CD8_clones) = 120; mw7beecc60_a37c_48ff_9c15_affc2ee901d0 (q_nCD8_LN_in) = 0.076 1/day; mwa8bac555_0c60_4763_b723_2252c72fe8da (q_CD8_LN_out) = 24 1/day; mwce631ce2_89a5_42ce_b678_2fb601092fe2 (q_nCD8_LN_out) = 1.8 1/day
mwa05be246_7840_4ad4_9fa6_5edd2a4000bb (k_CD8_act) = 23 1/day; mwac56bef3_288a_4ed7_b995_fb46c70c2186 (k_CD8_pro) = 1 1/day; mw1311766b_b385_43d0_9aff_aa6e9f02c1d2 (k_CD8_T_pro) = 0.05 1/day; mw9ef94693_7023_4e76_a851_89de2f1e1f24 (rho_CD8_max) = 1e+07 cell/milliliter; mwdc927fa3_698f_4c10_977c_1becf75f836b (k_T_activation_per_APC) = 1e-06 1/(day*cell); mw3bdf5a02_e782_4738_97db_186aa3c4b9bf (n_T_expansion_burst) = 800; mwb9ae87c8_692e_46ba_aaaa_f5fd458f1228 (k_CD8_death) = 0.1 1/day; mwb8ff4338_0f13_4a89_be01_72eaaa06c3ea (q_CD8_P_in) = 2.436 1/minute; mwbf35ba1f_c441_4d55_ae68_ecae7ef83a5e (q_CD8_P_out) = 24 1/day; mw00d3a19c_2d99_47f5_9255_7897498d976e (q_CD8_T_in) = 5.8e-05 1/(centimeter^3*minute); mwd77e91e0_73a0_4fdd_8c8e_b40955ec0870 (q_nCD8_P_in) = 0.1764 1/minute; mwa9946f07_e819_454c_a135_d68185226035 (q_nCD8_P_out) = 5.1 1/day
mw09c7ed1e_667c_4b93_b848_27231be8cf00 (Q_nCD8_thym) = 3e+06 cell/day; mw7529ebd5_17c6_4ea3_ab22_0a7bc3fc62ca (k_nCD8_pro) = 3.2e+08 cell/day; mwd4eb2f10_fdf0_4b67_a4cf_9e55ba8f58cb (K_nCD8_pro) = 1e+09 cell; mwf072a52f_2dc7_4bd7_9159_e64aa9c952bf (k_nCD8_death) = 0.002 1/day; mw59240825_5c75_400a_8e01_5e90176b9ced (k_C_CD8_exh) = 0.1 1/day; mwed778c21_eb16_41f1_ba2e_89bdcb4392e0 (k_C_CD8) = 2.2 1/day; mwdab8d757_7c4f_48c5_81bc_554d9e9b369f (k_stiff_CD8_exh) = 0.02 1/day; mw3aac1cb8_c57d_452c_a169_9d663bc0a17b (k_CD8_basal_exh) = 0.05 1/day; mwd0cd42b9_76e6_4f9e_9407_664f4fc06588 (K_C_exh) = 1e+08 cell; mw075fcdb9_fcf6_4efc_81b6_05fc3cb8a307 (k_CD8_exh_death) = 0.15 1/day; mw37d1676a_cf26_42a9_935d_54a1bc85f5a5 (K_T_C) = 1.2; mw04b6ac59_96e2_4073_a72d_199793c121e9 (R50_Treg) = 0.31
mwc64506b7_1faa_4518_955f_7435ceb1b14e (v_T_search_volume) = 1e-06 millimeter^3/day; mw59047c36_d1e7_496a_8b82_1daa4ae6482d (p_T_kill_per_contact) = 0.45; mw3ab0b22f_7ffc_425c_b9cd_29983fa31846 (k_APC_mat_cDC1) = 2 1/day; mw1ba81d86_b5c4_4828_a119_a3517504293d (k_APC_mat_cDC2) = 1.5 1/day; mw9d9c8caa_4abc_4c40_9166_eb5bcfc1ac34 (k_APC_mig) = 4 1/day; mw1e5b81ef_662e_4d08_b07b_ea1558788f56 (k_APC_death) = 0.15 1/day; mwdaef2ef9_2c25_4fd0_807c_4160cbc336e7 (k_mAPC_death) = 0.3 1/day; mwf5d754a9_e2bb_47e3_b3d5_e91697e21777 (cDC1_recruit_target_T) = 50000 cell/milliliter; mwf2d6a63b_4caf_47bf_83ff_a42feebba885 (cDC2_recruit_target_T) = 200000 cell/milliliter; mwe6d28691_4de7_44b8_a1d5_7506c233324c (APC0_cDC1_LN) = 240000 cell/milliliter; mw124c7615_0109_4b13_9ef6_634dd7b085b6 (APC0_cDC2_LN) = 960000 cell/milliliter; mw72cd65bc_7a3d_4eb5_b8e6_c69e98142dab (n_sites_APC) = 10
mw4710f5bc_5531_4518_83c4_43ee484f1f7a (DAMP_50) = 10000 cell/day; mw6cdffbd8_a415_4179_9dc9_40c23fabf42a (TGFb_50_APC) = 0.07 nanomolarity; mw764c9318_b8d5_41e5_9422_f9fc78305714 (kin) = 14.4 1/day; mw2a3cc839_af15_47a8_8b51_20fa2299f703 (kout) = 28.8 1/day; mw59890b4f_a6db_41a5_8432_fd55265654ab (k_P0_up) = 14.4 1/day/cell; mwc7fca77e_47ef_4385_abbd_2ea8c6ea033a (k_xP0_deg) = 2 1/day; mwbdca9d75_4463_4606_9ad6_907597f15a9e (k_P0_deg) = 17.28 1/day; mw1f88712f_3029_4c30_9dc4_252394f7d188 (k_p0_deg) = 144 1/day; mwf7a99237_8864_45f1_a1ff_a985489fc6a1 (k_P0_on) = 144000 1/day/molarity; mw2126370d_f0f7_476b_953d_708d8d3bbaa3 (k_P0_d1) = 1e-07 molarity; mwdc2f5fed_eeab_4a34_bbef_81bb1033ff03 (p0_50) = 2.6455e-05 molecule/micrometer^2; mw2f5c4f3f_830b_4664_b572_376437677198 (P0_C1) = 5.4e-13 mole/cell
mw9155a9f0_4f53_43c2_838a_c2fee893b1cf (A_syn) = 37.8 micrometer^2; mw2fb05a45_2e95_4573_8dd3_2c00b4f58e12 (A_Tcell) = 151.31 micrometer^2; mw5fd4b479_f11d_4625_b333_88c65590c37f (A_cell) = 907.92 micrometer^2; mw08623fbf_3db3_4209_b619_771deb2ab044 (A_APC) = 900 micrometer^2; mwdf9af9ce_bd5c_4e53_bc5f_5aa42fa59f36 (k_M1p0_TCR_on) = 1 1/(second*molecule/micrometer^2); mw6d9c4ba2_24c9_4ce2_b4ce_478126cd5923 (k_M1p0_TCR_off) = 1 1/second; mw30248aba_cc1f_4f3e_8137_34742387c990 (k_M1p0_TCR_p) = 1 1/second; mwc01f627e_3dd2_45d9_bc91_d33f3372e96d (phi_M1p0_TCR) = 0.09 1/second; mw2c7de429_32a2_4bab_b2da_3b68f48b3d82 (N_M1p0_TCR) = 10; mw093cc38b_eeeb_42ad_b423_92d0bb4b46be (TCR_p0_tot) = 103.813 molecule/micrometer^2; mw95a787c1_93ca_411e_baee_50df8acbc0e0 (k_P1_up) = 14.4 1/day/cell; mw14401cf6_1ca2_4c91_b986_e4f4e72ec4b3 (k_xP1_deg) = 2 1/day
mw63101d7f_8d9b_489f_b811_7991b7aae83e (k_P1_deg) = 17.28 1/day; mw5287d5a5_a9cc_4746_b5df_d031e2251434 (k_p1_deg) = 144 1/day; mw2ee89df4_1613_4c62_ab62_19e497059c0c (k_P1_on) = 144000 1/day/molarity; mw9160c9cd_6cc3_43b8_a191_8b5ed84840f4 (k_P1_d1) = 1e-08 molarity; mw01481e3d_f22a_4000_9875_75dc01c993f8 (p1_50) = 2.6455e-05 molecule/micrometer^2; mw2b0696f7_188f_4a47_aaeb_9b0d2845c070 (P1_C1) = 5.4e-13 mole/cell; mwafba3d3f_d312_4506_9f66_1f0b09c76071 (k_M1p1_TCR_on) = 1 1/(second*molecule/micrometer^2); mwae42527c_986f_4bdb_9eb4_29faba7ad9ec (k_M1p1_TCR_off) = 1 1/second; mw529502d7_dc17_494f_9020_ff6d4aeecf98 (k_M1p1_TCR_p) = 1 1/second; mw48cd9343_35db_4ae8_9726_25c192c9dee3 (phi_M1p1_TCR) = 0.09 1/second; mw3153788a_2833_455c_92bd_2953ea2e16b8 (N_M1p1_TCR) = 10; mwd6f5f3eb_ff4f_4f65_9631_e4bc1c31abb7 (TCR_p1_tot) = 103.813 molecule/micrometer^2
mwca6af4c8_29ce_4210_b204_4eb349b9decf (q_P_aPD1) = 8.8e-06 liter/second; mwf165502d_b400_4675_a7a3_2174eb92b9ff (q_T_aPD1) = 8.52e-05 milliliter/second; mw931cb0ae_99a0_4138_a3e4_0a4580b37fcd (q_LN_aPD1) = 3.25e-06 milliliter/second; mw09b7ee2b_9973_4301_884d_67037b1b6e83 (q_LD_aPD1) = 0.0015 1/minute; mwda6ba60e_f263_48be_9d3a_72fd4dd508dc (k_cl_aPD1) = 0.37 liter/day; mw67662b93_c838_47c7_9c90_93f4e13e06cc (gamma_C_aPD1) = 0.61; mw93e1461b_1dc7_4286_9d72_cc43e97a63dc (gamma_P_aPD1) = 0.0452; mwfb1b6988_aee2_4a7c_bd44_17af30b725f2 (gamma_T_aPD1) = 0.522; mw60f000cc_08e0_4784_9c16_88c34014d4e7 (gamma_LN_aPD1) = 0.2; mwfc975d47_0d7b_49a4_88a6_ff40f525c41e (q_P_aPDL1) = 5.56e-06 liter/second; mwffb24350_6dc9_43ae_80fa_a91c15407693 (q_T_aPDL1) = 8.52e-05 milliliter/second; mwf8496dd5_e3f4_490d_9ebb_5036a4817b0a (q_LN_aPDL1) = 3.25e-06 milliliter/second
mwec349c36_034b_4f23_8b59_2362120f4529 (q_LD_aPDL1) = 0.0015 1/minute; mw84d3db2a_99b8_4887_bbe5_430918368c58 (k_cl_aPDL1) = 0.33 liter/day; mwca4c83ba_a3c0_4d8b_9697_1de2225eafea (gamma_C_aPDL1) = 0.7; mw9509bd2c_7c1e_4e44_9d8b_9cc68c58194f (gamma_P_aPDL1) = 0.057; mw3e878c30_9ecd_444c_aad8_25ef6e02ff9c (gamma_T_aPDL1) = 0.522; mwa46e59a1_82f0_4f5e_b432_a8514e7e1681 (gamma_LN_aPDL1) = 0.2; mwf5abea5c_d883_4fe8_9b7e_36a822d0c147 (k_cln_aPDL1) = 5.6 nanomole/day; mw6d6ec2ce_6cce_4b93_8137_571a6171d9d9 (Kc_aPDL1) = 1.69 nanomole/liter; mw6074a1fe_dfb7_4607_a84f_5ac774c99907 (q_P_aCTLA4) = 5.331e-06 liter/second; mw0d28a8ac_365b_4503_88d8_2181ff324b39 (q_T_aCTLA4) = 8.52e-05 milliliter/second; mw593bc1c0_47c4_4501_a709_626296441893 (q_LN_aCTLA4) = 3.25e-06 milliliter/second; mw92f315bc_8c4e_4af8_9f2a_b69fa288307b (q_LD_aCTLA4) = 0.0015 1/minute
mw8d6b4c26_585e_4ef3_8f37_df42ba6c28b0 (k_cl_aCTLA4) = 0.3276 liter/day; mw9e5fe9cb_4f60_4b2f_b5e3_0414d57efaf2 (gamma_C_aCTLA4) = 0.794; mwc38cffac_dbe2_42f1_a59d_e76b9c6b4c1a (gamma_P_aCTLA4) = 0.062; mw6c6e1ff2_bd0b_4901_a2f5_129367f531b6 (gamma_T_aCTLA4) = 0.522; mw9c17f4e1_b358_43ef_917d_476b186087f2 (gamma_LN_aCTLA4) = 0.2; mw06fafc83_6a59_40b6_b7e1_7c504eb9b0fa (kon_PD1_PDL1) = 0.06 1/(micromolarity*nanometer*second); mw98d86c8f_d4b7_475e_ba9e_6e6e7d3efa89 (k_out_PDL1) = 50000 molecule/day; mw6998a124_a7f5_471b_9773_b7d2b567cfee (k_in_PDL1) = 1 1/day; mw2511c220_5b44_4c85_8446_60363da667cd (r_PDL1_IFNg) = 6; mw5360fbcc_ff7f_40b9_96fc_570e1a3fc71b (kon_PD1_PDL2) = 0.08 1/(micromolarity*nanometer*second); mw2fd92011_08f9_4cc7_9753_78bcbd6bca4d (kon_PD1_aPD1) = 670000 1/(molarity*second); mwd3b24591_fd3a_4127_8192_20f7f9f4eb8d (kon_PDL1_aPDL1) = 430000 1/(molarity*second)
mw4eb8fc90_4fd5_4f0a_b4d2_bba59e18689f (kon_CD28_CD80) = 0.133333 1/(micromolarity*nanometer*second); mwfaed64ae_8033_4807_9d43_7b4deae1c855 (kon_CD28_CD86) = 0.466667 1/(micromolarity*nanometer*second); mw66f78aaf_a304_463d_b9de_bf94c08b73ae (kon_CTLA4_CD80) = 0.333333 1/(micromolarity*nanometer*second); mwafc5740a_cdf3_4106_8df9_22d0d242f52b (kon_CTLA4_CD86) = 0.666667 1/(micromolarity*nanometer*second); mwe0829d6f_80b7_4b70_a855_e978089210a8 (kon_CD80_PDL1) = 0.106667 1/(micromolarity*nanometer*second); mwd2fd5d33_eef9_4436_b7c4_d89854d02d63 (kon_CTLA4_aCTLA4) = 383000 1/(molarity*second); mwc9e9d436_e4af_4420_93b2_aaf43f7b68e3 (kon_CD80_CD80) = 0.000196667 1/(micromolarity*nanometer*second); mwfd2df7c5_2933_436b_9d17_0ca798f9db3b (koff_PD1_PDL1) = 1.476 1/second; mw1cc04b50_1ba0_424c_9f96_c495fe725f71 (koff_PD1_PDL2) = 0.552 1/second; mw0763e015_9c45_42a3_a061_050a3ea0c41b (koff_PD1_aPD1) = 0.00268 1/second; mw6150b9d2_8a23_4504_ae4a_6ee39493a64c (koff_PDL1_aPDL1) = 0.000172 1/second; mw13411da0_dac2_47dd_b381_19ba231872d7 (koff_CD28_CD80) = 1.6 1/second
mw9f105ec2_ee4f_4087_9d3f_f3d3bd0b0ec6 (koff_CD28_CD86) = 28 1/second; mw1d623be4_d659_4986_8d9e_5e284fa9205d (koff_CTLA4_CD80) = 0.42 1/second; mw5df6b611_64ab_4996_99b6_1c055e35f0a6 (koff_CTLA4_CD86) = 5.2 1/second; mw8282c5ab_c950_4860_bf7c_4c8e26364afc (koff_CD80_PDL1) = 6.016 1/second; mw5f2ce9ff_4a48_4be2_830f_66dd8a7396a9 (koff_CTLA4_aCTLA4) = 0.0069706 1/second; mw0225147c_f796_4701_97f3_bd4f4e8bdb4e (koff_CD80_CD80) = 0.01003 1/second; mw958b1880_0e30_4270_a7bb_3e97a11b54ee (Chi_PD1_aPD1) = 33.3333 1/nanometer; mw07184e39_405f_4bf2_b781_daf15ba12dcc (Chi_PDL1_aPDL1) = 33.3333 1/nanometer; mwbd5f6f7a_c13c_43c7_9cc2_b34e503acc07 (Chi_CTLA4_aCTLA4) = 33.3333 1/nanometer; mw9077c9ce_b77d_4954_98d4_905fbffdf68e (PD1_50) = 6 molecule/micrometer^2; mw6e4f5200_f71b_4b97_9ebe_7724dc6b9d24 (n_PD1) = 2; mw12c5defd_eed5_4eb6_9dfe_2a8f464008bc (CD28_CD8X_50) = 200 molecule/micrometer^2
mwa3988d20_4360_465f_a195_2a6a472afe57 (n_CD28_CD8X) = 2; mwc49dc192_51f8_4f13_971c_cf57ad7c6643 (CD8_PD1_total) = 27900 molecule; mw2ee8463a_906d_416f_8d0a_1eac99c810fd (CD8_CD28_total) = 184000 molecule; mwe2beb404_67c0_4e75_8aa3_9bee22a2b000 (CD8_CTLA4_syn) = 8000 molecule; mwe7a42f29_45fe_4194_b293_c206c784431b (CD8_PDL1_total) = 83700 molecule; mwef8f7664_fd65_43b1_b5f9_9b93fac49f9e (C1_PDL1_base) = 4800 molecule; mw17dbe157_bbf1_450e_806d_2e85c93b17e8 (r_PDL2C1) = 0.07; mwfb5c67ec_d6ff_4e5c_ad4f_44a7c4508207 (C1_CD80_total) = 80000 molecule; mwa92457b6_0402_4c4f_ac6b_fb778232c1c9 (C1_CD86_total) = 860000 molecule; mwa9442f61_0d2c_4184_9c0d_5d654c7a2582 (APC_PDL1_base) = 80000 molecule; mwe6982769_54be_4e77_888b_18e27c41224f (r_PDL2APC) = 0.07; mw75db69fe_2a34_4f0c_9000_cd18eb40b503 (APC_CD80_total) = 80000 molecule
mw21054056_2e4a_48d1_b350_e17561130f38 (APC_CD86_total) = 860000 molecule; mwc2ac5f1d_f4c2_4c17_bd52_e40b16d1f562 (k_Th_act) = 10 1/day; mwad69fe64_78ca_4568_890d_458ae7d9efc0 (k_Th_to_Treg) = 0.022 1/day; mw5b4b1aa9_ac7f_4eb3_8d7c_43db9aed8c0c (k_CD4_pro) = 1 1/day; mwf18f8c29_a760_4177_ae18_248ea9bef6b4 (k_CD4_death) = 0.1 1/day; mw30c4e374_00ca_488f_a3ec_6a5da6b6cdf4 (K_C2_recruit) = 2.02e+07 cell^2; mw5279836f_70fd_4db4_b6d7_6476eb35b70f (k_Th_basal_exh) = 0.05 1/day; mw05a74fa2_1daa_459b_b777_a276073dc778 (k_TGFb_Th_exh) = 0.3 1/day; mw17f6d388_f238_4b84_8746_6305afe8bdfe (k_Th_pro_tumor) = 0.15 1/day; mw495b3a5a_5eaf_4a58_b97f_3f83c835211a (rho_Th_max) = 5e+06 cell/milliliter; mw81865e1c_88d2_4d47_968e_31a903277d07 (alpha_Th_cap) = 5; mw0877dbf7_9624_4076_bc4a_b51222e8fac3 (k_IL2_deg) = 0.0907984 1/minute
mw0d7a691a_258c_4e20_8dae_864899f45a90 (k_IL2_sec) = 1e-11 nanomole/cell/hour; mw3ea159b4_8b93_4637_b251_ac08b0aebb03 (k_IL2_cons) = 5e-11 nanomole/cell/hour; mw2bfd1417_2ed9_47cd_a276_e1f00f61af24 (IL2_50) = 0.32 nanomolarity; mwcf7effec_c3a5_428f_bae3_a3aac9a66416 (IL2_50_Treg) = 0.01 nanomolarity; mw0209d68e_2e49_490a_b946_870f26d6d4ae (w_IL2_CD8) = 1; mw5f2b96b4_7b69_4094_9014_1dbf2e61511c (w_IL2_Treg) = 1; mw56b413b3_75fb_42ad_bfad_a0d6b3960489 (N_div_base) = 2; mw298fa45e_610f_4783_8831_d0f7ade8ff55 (N_div_costim) = 3; mwa9a52ef5_3a95_4859_9b2e_ddf3e779065a (N_IL2_CD8) = 11; mw690683e0_fbc7_4833_b781_5148324e7418 (N_IL2_CD4) = 8.5; mwc4d406af_c960_4c56_aec8_b890de0bd6b1 (k_IFNg_Tsec) = 2e-13 nanomole/cell/day; mwe9c833c5_8380_4696_b039_9b83c7d6cd2a (k_IFNg_Thsec) = 40.1476 1/day
mwcb94629e_b8ee_4490_a537_68417fa3cec6 (k_IFNg_deg) = 7.68 1/day; mw505b0f0f_465c_4792_94e6_e1731581866e (IFNg_50_ind) = 2.96 picomolarity; mw802c03cf_9b6e_4e15_b6e6_5f35bcca3eff (k_TGFb_Tsec) = 1.2e-10 nanomole/cell/day; mwf9ac15bf_11b3_4bcd_9702_4bef303c4667 (k_TGFb_deg) = 14.3 1/day; mwc3a9a302_c856_40d4_9576_e1fd48eb652f (TGFb_baseline) = 0.016 nanomolarity; mweacc240b_d899_44e8_871f_0c2cc8a6e08c (TGFb_50) = 0.07 nanomolarity; mw9eb07a09_c7f4_4c7b_a45f_540cab695bed (TGFb_50_Teff) = 0.14 nanomolarity; mw5473d514_bd3f_476f_9e80_1bd1248ad372 (TGFb_50_Th_exh) = 0.14 nanomolarity; mwfd8e5687_58c0_4b74_8f4f_6015801aab4d (f_active_TGFb) = 0.1; mw7d1fa4aa_0878_4186_af37_5b6e69c071a3 (k_CCL2_sec) = 2e-10 nanomole/cell/day; mw3045f24b_ba31_439f_a3be_a71f9e0ea29e (k_CCL2_deg) = 0.06 1/hour; mwedf339cd_81aa_43e7_9e47_1510a6b575fe (CCL2_50) = 0.23 nanomolarity
mw5f8a5b0b_0ec6_450a_b10b_6b4810197753 (k_MDSC_rec) = 35000 cell/(milliliter*day); mwa27c81dd_a07a_405a_b554_6806ab98299d (k_MDSC_death) = 0.07 1/day; mw9286815f_3248_4061_90c6_9e05b0d40516 (k_NO_deg) = 135 1/day; mw1223fc8f_d518_4b9d_a9f6_0175ae2e9ff1 (k_ArgI_deg) = 0.173 1/day; mw5b50fe03_2884_4135_a6e4_d450d1e33a0e (k_NO_sec) = 4.8e-07 nanomole/cell/day; mwd2a205b7_3838_4c13_bad6_44807086d170 (k_ArgI_sec) = 1.1e-10 nanomole/cell/day; mw182fc177_0e00_4867_92d3_f38b6b9b0abc (ArgI_50_Teff) = 50 nanomolarity; mw47534a8e_2275_441e_a0df_e75008376e32 (NO_50_Teff) = 1500 nanomolarity; mwecbdcbd9_91af_4795_b676_23b4a04e2a8b (ArgI_50_Treg) = 0.36 nanomolarity; mw22f32c88_f21f_4cc6_914b_143eeaa124c6 (k_Mac_rec) = 450000 cell/(milliliter*day); mwd725f9c4_5fa4_4577_b194_8bfe6022276e (k_Mac_death) = 0.05 1/day; mwb6d50375_b7b8_415c_9189_31fa773b1979 (k_TGFb_Msec) = 2e-11 nanomole/cell/day
mw437379f6_1ac3_4a11_8dda_03b52569eb7d (k_vas_Msec) = 0.05 picogram/cell/day; mwe5d83932_5f7e_4b2e_be73_7e47746712da (k_IL12_sec) = 8.5e-12 nanomole/cell/day; mwf1ce9a61_1050_4151_82e6_0c4e4a71f8d4 (k_IL12_Msec) = 5e-13 nanomole/cell/day; mwf6a831f2_662d_479c_93f2_d7620618daef (k_IL12_deg) = 0.0231 1/hour; mw6d96a596_96a1_44f1_a5bc_fc4f60ec58e0 (k_IL10_sec) = 3e-12 nanomole/cell/day; mw7d96deb1_98c7_486a_8b99_28007c7a10b8 (k_IL10_deg) = 4 1/day; mw6f3c1b8f_9431_4f52_ba38_defb75a04e4b (k_M2_pol) = 0.1 1/day; mwf9629a63_5070_486a_a210_052457c75f72 (k_M1_pol) = 0.045 1/day; mw6a685998_73f4_4391_ab6d_3d070ed92426 (IL10_50) = 8 picomolarity; mw0c67e1c7_a798_4279_a4ee_a23e0e2b3b9e (IL12_50) = 15 picomolarity; mw4e0d9d4b_d526_4118_b40c_44ddb86e6c59 (k_IFNg_response) = 0.2 1/picomolarity; mwefefdd1a_177a_46a0_a112_391695d86eab (k_M1_phago) = 0.33 1/day
mwd0fa2430_cde8_49f5_898e_7320a9ca8f12 (vol_Mcell) = 4849.05 micrometer^3/cell; mw63e8888c_07b4_4b3b_a043_ce1a62f789ee (kon_CD47_SIRPa) = 0.0625 1/(micromolarity*minute*nanometer); mw4dca332b_4ca2_432e_8b90_d971a5222407 (koff_CD47_SIRPa) = 0.3 1/minute; mwc5d5a6ba_f871_4139_8c65_8f2a01e42db5 (SIRPa_50) = 37 molecule/micrometer^2; mwb4ffceb6_2b93_4795_b106_a9d25d9323ed (n_SIRPa) = 2; mwb7e101d5_fb28_4c99_9ff3_1af98afceb2a (C_CD47) = 400 molecule/micrometer^2; mw616fc461_f41f_4e68_997d_32ee974094c5 (M_PD1_total) = 12500 molecule; mwbf080df0_5f3c_432a_9cc0_3c3ed33f4864 (M_SIRPa) = 100 molecule/micrometer^2; mwce1114d9_9376_4e1c_b382_12ea50903470 (A_Mcell) = 1385.44 micrometer^2; mwa16a0f23_1f82_4f48_b2bf_dac3a7d9dda9 (IL10_50_phago) = 270 picomolarity; mw167185a4_5878_4553_a7d6_856d0131ac57 (K_M1_phago) = 2; mw2e459709_f078_48b5_89cf_c26d5f04f3b8 (k_CAF_encounter) = 1e+06 cell/(milliliter*day)
mw4b07a6d1_8222_4006_ba8b_7b86cf5b7787 (k_CAF_const) = 2e+06 cell/milliliter; mwdbb5c6d6_317a_4afc_ae50_8419c607cc9f (k_PSC_to_myCAF) = 0.2 1/day; mwf31ec7e7_977a_46cf_98b8_9c87001e4ce1 (k_PSC_to_iCAF) = 0.2 1/day; mw22824186_79d9_47e6_823a_e41c6b78b332 (k_PSC_to_apCAF) = 0.05 1/day; mwbb74a2f6_2bcd_4069_afa7_628704a4c8a3 (k_iCAF_to_myCAF) = 0.1 1/day; mwc8cc474b_8399_437d_9327_630284fa8f3f (k_myCAF_to_iCAF) = 0.05 1/day; mwa46b09f4_aaaa_43d3_98a6_e63e2ce8818a (k_myCAF_prolif) = 0.15 1/day; mw56c51fcd_941e_4db8_b834_e80bb7417a7e (k_iCAF_prolif) = 0.1 1/day; mw6a76e960_dced_42b5_90a5_b30a7f4c55c0 (k_apCAF_prolif) = 0.05 1/day; mw47be6ef0_53e4_4547_bc04_d313fa29dea3 (f_stroma_max) = 2.43; mw4ab23cad_a382_41b8_ae55_e736fb034b78 (f_apCAF_of_total) = 0.1; mw2826f52d_8bd3_46f9_964e_7ead120b467d (f_iCAF_of_non_apCAF) = 0.222
mwdad77f93_5ff9_400a_9fb5_5ae4d9931f7e (k_col_myCAF_sec) = 5e-08 milligram/(cell*day); mwd72c13bb_5bb0_4cd8_80ed_9e2753afe36b (f_col_basal) = 0.15; mwdaf5d776_c8ad_49e8_bea8_4ed08b57eb34 (TGFb_50_CAF_act) = 0.07 nanomolarity; mwd4676875_c913_40d7_8507_8a8b73aa969d (TGFb_50_col_sec) = 0.07 nanomolarity; mw8e5fe0e7_3245_421b_a40f_cd4dbab1fe41 (k_col_deg) = 0.007 1/day; mwbbebb3cb_5d48_42e4_9326_4a92a89e9892 (k_MMP_M2) = 1e-08 milliliter/(cell*day); mw088b00b2_5808_4437_bd99_e851f2802ace (phi_cross_50) = 0.03; mwf5d9da46_a8b1_40b0_8f3e_88479079fc02 (rho_collagen) = 0.103 gram/milliliter; mwe300ad16_cb6c_4a81_a81e_e84c18758a05 (k_qpsc_death) = 0.005 1/day; mw9211866e_9fac_4ba7_b5ee_a3b6062ffaa1 (k_iCAF_death) = 0.05 1/day; mw8dda946a_1327_4d7c_8679_223d1a8a4c38 (k_myCAF_death) = 0.015 1/day; mwe3be6076_9cc0_455e_a8ff_53f971e107bc (k_apCAF_death) = 0.03 1/day
mwfda89c3d_31c1_4db8_9ff0_93e3302a19c9 (d_pore_ref) = 3.5 micrometer; mw315632e9_f6e4_4f8b_859d_d0d604062d09 (phi_col_ref) = 0.046; mw6b1d68aa_bf3a_4837_ba93_23520cfdebdc (d_crit_T) = 2.3 micrometer; mwf5eac28d_de01_4397_83e7_f055f84564dc (d_crit_APC) = 2.1 micrometer; mwd7f6462a_1671_4aac_b673_9b17e374f9f9 (n_pore) = 4; mw1819f33f_fa22_4f19_bb4b_26c36722e0c2 (E_ref) = 1; mwff0664ba_37ef_48b4_a38f_e173da2576c4 (n_stiff) = 1.8; mwce067339_9ab1_482d_9ef1_c2ce535540d2 (E_50_Texh) = 4; mw42822010_bd59_4488_aee2_0efbc33d6b9b (n_Texh) = 1; mw7b9d739d_b13d_4f57_bfca_1b7563a692ac (E_50_fib) = 5; mwc7766109_7afa_49d0_bb8a_0e0beef9027c (n_fib) = 1; mw1d10ca49_a456_4b0c_acdc_5ecb1f3b3efa (phi_col_50_Kmax) = 2
mwab1334b9_e3e5_43ca_8102_708168bc3911 (K_stiff_niche) = 100000 cell; mw0f9152ce_6452_4def_8aab_0a0d0533f346 (k_stroma_support) = 1.05; mw81e7c66b_f6fb_4455_bac8_dc2f4045defd (vol_qPSCcell) = 1500 micrometer^3/cell; mw69c9dc77_ec93_4c59_83df_a97991172cd4 (vol_iCAFcell) = 2000 micrometer^3/cell; mw6eb708d2_2141_4d09_ba6a_08a98e59e409 (vol_myCAFcell) = 3500 micrometer^3/cell; mw14a39fc9_0281_44e7_ac87_a76146107d8e (vol_apCAFcell) = 2500 micrometer^3/cell; mw29b5a694_02f9_4e77_8159_7dd777e8dcea (k_CXCL12_sec_iCAF) = 1e-10 nanomolarity*liter/(cell*day); mw25deafb2_24d4_4c2f_bc2f_e98741bd4c1b (k_CXCL12_deg) = 2 1/day; mw2f1fd9a4_ddaa_4373_963a_1f90220f04fb (CXCL12_50_Texcl) = 2 nanomolarity; mwc0519250_d1b0_4fb5_a2d1_8a556e99820d (k_IL6_sec_iCAF) = 2e-11 nanomolarity*liter/(cell*day); mw73a9ba92_48ed_4d36_bb73_e80e1652d23f (k_IL6_deg) = 16 1/day; mw900d5e36_79d4_4468_a23a_68d91d154f97 (IL6_50_MDSC) = 0.015 nanomolarity
mwc96d097b_4b9a_4065_8668_02e6ec5ae20c (IL6_50_M2) = 0.015 nanomolarity; mw114401ea_6ed1_4a1d_baec_96805d7e10d8 (IL6_50_iCAF) = 0.015 nanomolarity; mwe02fcde4_2ccd_4347_afde_af3c86aa3c37 (f_IL6_iCAF) = 3; mwbce324b8_5634_4cca_bff2_a5c1e4200e4f (k_IL1_sec) = 1e-12 nanomole/(cell*day); mwef9239fd_bf25_4c59_a963_c14ac21a1262 (k_IL1_deg) = 6.93 1/day; mw492b6fae_5a68_4fe2_90bd_4fc4e5b47b25 (IL1_50) = 0.01 nanomolarity; mw7af93618_96cb_40d6_86c2_770886a984be (n_IL1) = 1; mw53894e8e_e22f_402f_9a0c_82f9b582ffd3 (TGFb_50_IL1R1) = 0.07 nanomolarity; mw260f6f49_f3e3_4b0f_8654_1d71bed8a0d0 (Emax_IL1R1) = 5; mwa294c70c_3ec7_4aad_9412_06468242198f (k_vas_myCAF_sec) = 0.002 picogram/(cell*day); mw2a707ceb_012d_44ad_9d2f_2cf2d4f0c0a6 (k_P1_up_apCAF) = 1.44 1/(cell*day); mw698a1675_854e_4f0d_b5ec_bd40ea790de6 (k_apCAF_Treg) = 0.03 1/day
mwa016f692_1a49_42cc_922b_7389721226c3 (K_apCAF_Treg) = 1e+08 cell; mwc12bdb72_b78f_4c51_a575_48fce3bcb220 (P1_50_apCAF) = 1e-09 molarity; mwfb99f779_189e_4651_8b25_8da59a646ec8 (k_TGFb_sec_myCAF) = 2e-10 nanomolarity*liter/(cell*day); mw4d3788aa_5eea_4ddf_b18c_670644a4c4ca (k_CXCL12_sec_cancer) = 5e-11 nanomolarity*liter/(cell*day); mw339a144c_d2f6_4b51_be04_205b64069d0d (k_CCL5_sec_iCAF) = 3e-11 nanomole/cell/day; mw6b6f659b_306d_4349_8c9d_21bc8e34b930 (k_GVAX_clearance) = 0.1 1/day; mw8251674b_84e6_4eba_b793_7bccf7a8a238 (V_ID_volume) = 0.0001 liter; mw979adc09_f5a0_47b9_9c63_ee6997af977b (k_GMCSF_prod) = 1e-08 nanomolarity/cell/day; mw9c4eddf7_094f_4d6f_b51c_f8ad8c36df53 (k_GMCSF_deg) = 5 1/day; mwb8576bb3_314e_4e53_b2e0_fa37729164a5 (k_APC_recruit_ID) = 100000 cell/day; mw045d42f9_8dd1_40a2_a04f_557dbe067c5c (EC50_GMCSF) = 0.00294005 nanomolarity; mw1b7c4985_0ebd_4e8e_a752_630167ea912e (k_APC_mature_ID) = 2.72806 1/day
mw63ae8620_e570_4c24_99c1_4919678ca8c3 (k_APC_mig_ID_LN) = 0.7 1/day; mw52aab910_b81d_4f06_a740_f6313b9809df (k_APC_death_ID) = 0.1 1/day; mwd64a01a9_2451_4e19_8b99_8982d6de8440 (sigma_P1_per_mAPC) = 1e-09 nanomole/cell; mw187fbba8_7540_44ac_94b0_6606a7c2097a (EC50_P1_mature) = 0.1 nanomolarity; mwc54d045d_d4d5_4c7c_bda3_e56c136a9f0b (K_APC_ID) = 1e+06 cell; mw871fd419_3064_4298_9fac_445880f5c09a (k_APC_recruit0) = 100 cell/day; mwb595f448_b62d_44ee_9227_2ac3b8975b57 (k_mAPC_death_ID) = 0.7 1/day; mw5d90803b_244f_4a5b_b0c3_495179eab381 (y_Ag_per_cell) = 1e-09 nanomole/cell; mwa7f627ca_a773_4d86_80aa_e5334536ed9d (k_P1_deg_ID) = 10 1/day; mwaca08600_9e82_4fd7_a682_9e49379c075e (K_APC_mig) = 100000 cell; mw9c4d0bf7_0cdc_4beb_96b9_e7e07e6444a4 (k_cDC1_Ag_transfer) = 1e-07 1/(cell*day); mwc11c2cd0_066f_4b2d_b712_474fb42f966a (k_Cy_clear) = 2.5 1/day
mw5835c9c3_d076_4292_b11d_9c9338396852 (k_Cy_Treg_deplete) = 0.15 1/day; mw566af5cc_b7f8_417e_a5e0_45328153e576 (Cy_50_Treg) = 50 milligram

Initial assignments
- mwa2683694_e97c_4d9f_98dc_6734ecd4af74 = mwc49dc192_51f8_4f13_971c_cf57ad7c6643 / mw2fb05a45_2e95_4573_8dd3_2c00b4f58e12
- mw34901db4_0557_4487_9e6c_5194bd869caa = mw2ee8463a_906d_416f_8d0a_1eac99c810fd / mw2fb05a45_2e95_4573_8dd3_2c00b4f58e12
- mw11a18877_08b6_4fb2_823c_eb49cf7e5595 = mwe2beb404_67c0_4e75_8aa3_9bee22a2b000 / mw2fb05a45_2e95_4573_8dd3_2c00b4f58e12
- mw65980ed5_c4b6_4ae4_9508_a954a4631c64 = mwe7a42f29_45fe_4194_b293_c206c784431b / mw2fb05a45_2e95_4573_8dd3_2c00b4f58e12
- mwd0c2a24e_4ffe_43e3_a198_df14ad6b8551 = mwef8f7664_fd65_43b1_b5f9_9b93fac49f9e / mw5fd4b479_f11d_4625_b333_88c65590c37f
- mwa72eb1cc_b8b5_45eb_8e2f_673c808204e7 = mwef8f7664_fd65_43b1_b5f9_9b93fac49f9e * mw17dbe157_bbf1_450e_806d_2e85c93b17e8 / mw5fd4b479_f11d_4625_b333_88c65590c37f
- mw11d94059_617f_47ec_adc4_54f535e43e25 = mwfb5c67ec_d6ff_4e5c_ad4f_44a7c4508207 / mw5fd4b479_f11d_4625_b333_88c65590c37f
- mw3dd9fae8_a65e_4498_80e1_906b69af7916 = mwa92457b6_0402_4c4f_ac6b_fb778232c1c9 / mw5fd4b479_f11d_4625_b333_88c65590c37f
- mw32bebd0e_6f05_4d70_b847_d7c7a19ce970 = mwc49dc192_51f8_4f13_971c_cf57ad7c6643 / mw2fb05a45_2e95_4573_8dd3_2c00b4f58e12
- mwfcab1f4a_095f_4405_a770_0abafb660d55 = mw2ee8463a_906d_416f_8d0a_1eac99c810fd / mw2fb05a45_2e95_4573_8dd3_2c00b4f58e12
- mwf94f8291_07a0_401d_8501_b024f33d3c56 = mwe2beb404_67c0_4e75_8aa3_9bee22a2b000 / mw2fb05a45_2e95_4573_8dd3_2c00b4f58e12
- mwcc265430_9207_4128_8c60_b714eb73e5a2 = mwe7a42f29_45fe_4194_b293_c206c784431b / mw2fb05a45_2e95_4573_8dd3_2c00b4f58e12
- mwb519daae_b4ca_4a41_81a1_c5848f124209 = mwa9442f61_0d2c_4184_9c0d_5d654c7a2582 / mw08623fbf_3db3_4209_b619_771deb2ab044
- mw6a61878a_2ccf_4887_8e3c_c9a0e3c56a7b = mwa9442f61_0d2c_4184_9c0d_5d654c7a2582 * mwe6982769_54be_4e77_888b_18e27c41224f / mw08623fbf_3db3_4209_b619_771deb2ab044
- mwee2646d9_6909_47c6_927f_86dfa65f7dfe = mw75db69fe_2a34_4f0c_9000_cd18eb40b503 / mw08623fbf_3db3_4209_b619_771deb2ab044
- mw4af0972f_ec4a_4f66_849d_e65c2d92f830 = mw21054056_2e4a_48d1_b350_e17561130f38 / mw08623fbf_3db3_4209_b619_771deb2ab044
- mwe66d80e4_1646_46ef_9aa5_c8d56fde6bf7 = mw616fc461_f41f_4e68_997d_32ee974094c5 / mwce1114d9_9376_4e1c_b382_12ea50903470
- mwa0d46900_c85d_46ff_9c50_5eeb4047e089 = mwbf080df0_5f3c_432a_9cc0_3c3ed33f4864
- mwecd1bade_ce29_46cf_92e3_3ae4f556dd6d = mwfb5c67ec_d6ff_4e5c_ad4f_44a7c4508207 / mw5fd4b479_f11d_4625_b333_88c65590c37f
- mwfd81aad4_9a6b_4270_81f4_689058e4e988 = mwef8f7664_fd65_43b1_b5f9_9b93fac49f9e / mw5fd4b479_f11d_4625_b333_88c65590c37f
- mwfe72d67d_78d3_4d19_808f_e472d50f9377 = mwef8f7664_fd65_43b1_b5f9_9b93fac49f9e * mw17dbe157_bbf1_450e_806d_2e85c93b17e8 / mw5fd4b479_f11d_4625_b333_88c65590c37f
- mw9df56b71_f00d_4eff_a76d_dacfa4e4af22 = mwb7e101d5_fb28_4c99_9ff3_1af98afceb2a

Events
- Event_1: when mwfd92a8b0_f762_4e3b_9a8a_7367e781ebfb < 0.5 * mwe7f2e53f_c49e_4b2f_b40f_f806f16081e6, set mwc6ba7f9f_ce4a_49b8_9f2b_1ea2bccafebc = 0.01 * mwe7f2e53f_c49e_4b2f_b40f_f806f16081e6
- Event_2: when mwab8dadf3_3dfa_44d7_bfb5_2c29aaf064bb < 0.5 * mwe7f2e53f_c49e_4b2f_b40f_f806f16081e6, set mwab8dadf3_3dfa_44d7_bfb5_2c29aaf064bb = 0.01 * mwe7f2e53f_c49e_4b2f_b40f_f806f16081e6